MNXR152866: O3-Acetyl-L-serine acetate-lyase (adding hydrogen sulfide)

Reaction: thiosulfate + O-acetyl-L-serine = acetate + S-sulfocysteine
Not balanced or not checked.
Compounds:
- thiosulfate (MNXM1094289; chebi:33542), HO3S2, charge -1, SMILES [H]SS(=O)(=O)[O-]
- O-acetyl-L-serine (MNXM418; chebi:58340), C5H9NO4, charge 0, SMILES CC(=O)OC[C@H]([NH3+])C(=O)[O-]
- acetate (MNXM26; chebi:30089), C2H3O2, charge -1, SMILES CC(=O)[O-]
- S-sulfocysteine (MNXM732926; seedM:cpd03456)
EC numbers: 2.5.1.47 (cysteine synthase); 2.5.1.48 (cystathionine gamma-synthase)

The same reaction in each source database:
- ModelSEED rxn02246 (O3-Acetyl-L-serine acetate-lyase (adding hydrogen sulfide); O-acetyl-L-serine sulfhydrylase; R03132; cysteine synthase (S-sulfo-L-cysteine)): H2S2O3 + O-Acetyl-L-serine = Acetate + H+ + S-sulfocysteine
